Olfr516 (MGI:MGI:3030350)
GO-CAM causal activity model. Organism: Mus musculus.

Annotated activities:
- Or10a3b acts causally upstream of or within sensory perception of smell [sequence alignment: PMID 14611657]
- Or10a3b acts causally upstream of or within G protein-coupled receptor signaling pathway [sequence alignment: PMID 14611657]
- Or10a3b has olfactory receptor activity [sequence alignment: PMID 14611657]
Other statements:
- Or10a3b (located in membrane) [sequence alignment: PMID 14611657]